Data on one enzyme class from the literature (BRENDA) (part 6 of 6)
Reaction: ATP + L-glutamate + tRNAGlu = AMP + diphosphate + L-glutamyl-tRNAGlu

Purification:
- 50fold, recombinant enzyme from overexpression in Bacillus subtilis, to homogeneity; Bacillus subtilis [Pelchat 1998]
- Ni-NTA column chromatography and gel filtration; Plasmodium falciparum [Mailu 2013]
- partial, recombinant enzyme from Escherichia coli with or without N-terminal His-tag; Chlamydia trachomatis [Raczniak 2001]
- recombinant enzyme; Mycobacterium tuberculosis [Paravisi 2009]
- recombinant enzyme to over 98% homogeneity; Pseudomonas aeruginosa [Hu 2015]
- recombinant GST-GluRS1 by glutathione affinity chromatography, followed by removal of GST; Acidithiobacillus ferrooxidans [Katz 2010]
- recombinant His-tagged chimeric mutant enzyme or catalytic domain of GluRS from strain BL21(DE3) or the temperature sensitive strain JP1449(DE3) by nickel affinity chromatography; Escherichia coli [Saha 2008]
- recombinant His-tagged ERS from strain BL21(DE3) by nickel affinity chromatography; Escherichia coli [Gustilo 2007]
- recombinant His-tagged GluRS from Escherichia coli strain BL21(DE3) by nickel affinity chromatography and gel filtration; Saccharomyces cerevisiae [Simader 2006b]
- recombinant His6-tagged GluRS-N from Escherichia coli strain BL21(DE3) to homogeneity by nickel affinity chromatography and gel filtration; Saccharomyces cerevisiae [Simader 2006a]
- recombinant N-terminally His6-SUMO2-Gly-tagged K236E/E328A mutant enzyme from Escherichia coli strain Rosetta2 (DE3) by nickel affinity chromatography and dialysis, tag cleavage by SENP2 protease and another step of nickel affinity chromatography to remove the tag, to over 95% purity, followed by ultrafiltration; Escherichia coli [Chongdar 2014]
- recombinant tagged wild-type and mutant enzymes from Escherichia coli strain Escherichia coli BL21-CodonPlus (DE3)-RIPL by affinity chromatography and gel filtration; Homo sapiens, Mus musculus [Lee 2016]
- recombinant TM1351 from Escherichia coli strain Rosetta2 (DE3) by anion exchange chromatography and gel filtration; Thermotoga maritima [Ito 2010]
- six-h procedure; Escherichia coli [Lin 1992]

Application:
- drug development (design of better inhibitors specific for bacterial GluRSs, which are promising targets for antimicrobial therapy); Escherichia coli [Balg 2007]
- drug development (inhibitor glutamyl-sulfamoyl-adenosine, Glu-AMS, derivatives with bactericidal properties and low toxicity for humans can be developed); Escherichia coli [Blais 2015]

Enzyme: EC 6.1.1.17: glutamate-tRNA ligase.
Names used:
- cf. EC 6.1.1.15; Homo sapiens [Jia 2008]
- bifunctional aminoacyl-tRNA synthetase (UniProt); Homo sapiens, Mus musculus [Lee 2016]
- bifunctional glutamate/proline-tRNA ligase (UniProt); Homo sapiens, Mus musculus [Lee 2016]
- D-GluRS; Thermotoga maritima [Ito 2010]
- discriminating GluRS; Thermotoga maritima, Pseudomonas aeruginosa, Saccharomyces cerevisiae [Ito 2010, Hu 2015, Hadd 2014]
- Ec-GluRS; Escherichia coli [Chongdar 2015]
- EPRS; Homo sapiens, Mus musculus [Jia 2008, Young 2016, Lee 2016]
- ERS; Escherichia coli [Gustilo 2007]
- ERS1; Oryza sativa Japonica Group [Yang 2018]
- Ers2; Schizosaccharomyces pombe [Paul 2009]
- GltX; Babesia bovis, Pseudomonas aeruginosa [Pedroni 2012, Hu 2015]
- GluRS; Chlamydia trachomatis, Bacillus subtilis, Escherichia coli, Thermus thermophilus, Acidithiobacillus ferrooxidans, Helicobacter pylori, Methanocaldococcus jannaschii, Trypanosoma brucei, Saccharomyces cerevisiae, Thermotoga maritima, Plasmodium falciparum, Methanobacterium thermoautotrophicus, Methanothermobacter thermautotrophicus, Pseudomonas aeruginosa [Raczniak 2001, Kim 1998, Pelchat 1998, Desjardins 1998, Sekine 2003, Sekine 1999, Madore 1999, Nunez 2004, Sekine 2001, Santoro 2003, Pelchat 1999, Rinehart 2004, Simader 2006a, Balg 2007, Simader 2006b, Levican 2007, Sekine 2006, Saha 2008, Ito 2010, Katz 2010, Mailu 2013, Grant 2013, O'Donoghue 2011, Chongdar 2014, Chongdar 2015]
- GluRS; further papers [Hu 2015, Hadd 2014, Blais 2015]
- GluRS1; Helicobacter pylori, Acidithiobacillus ferrooxidans [Lee 2004, Salazar 2003, Katz 2010]
- GluRS2; Helicobacter pylori [Chang 2009]
- GluRSAt; Arabidopsis thaliana [Day 1998]
- Glutamate--tRNA ligase; Methanocaldococcus jannaschii [Santoro 2003]
- Glutamate-tRNA synthetase; Methanocaldococcus jannaschii [Santoro 2003]
- Glutamic acid translase; Methanocaldococcus jannaschii [Santoro 2003]
- Glutamic acid tRNA ligase; Methanocaldococcus jannaschii [Santoro 2003]
- Glutaminyl-tRNA synthetase; Chlamydia trachomatis [Raczniak 2001]
- Glutamyl tRNA synthetase; Methanocaldococcus jannaschii, Babesia bovis [Santoro 2003, Pedroni 2012]
- glutamyl-prolyl tRNA synthetase; Homo sapiens, Mus musculus [Jia 2008, Lee 2016]
- glutamyl-prolyl-tRNA synthetase; Mus musculus [Young 2016]
- glutamyl-Q tRNAASp synthetase; Escherichia coli [Blaise 2004]
- Glutamyl-transfer ribonucleate synthetase; Methanocaldococcus jannaschii [Santoro 2003]
- Glutamyl-transfer ribonucleic acid synthetase; Methanocaldococcus jannaschii [Santoro 2003]
- Glutamyl-transfer RNA synthetase; Methanocaldococcus jannaschii [Santoro 2003]
- Glutamyl-tRNA synthetase; Bacillus subtilis, Arabidopsis thaliana, Escherichia coli, Thermus thermophilus, Acidithiobacillus ferrooxidans, Helicobacter pylori, Oryctolagus cuniculus, Saccharolobus solfataricus, Methanocaldococcus jannaschii, Archaeoglobus fulgidus, Pyrococcus horikoshii, Methanosarcina mazei, Aeropyrum pernix, Methanococcus thermoautotrophicum, Trypanosoma brucei, Mus musculus, Saccharomyces cerevisiae, Tolypothrix sp., Plasmodium falciparum, Methanobacterium thermoautotrophicus, Methanothermobacter thermautotrophicus, Pseudomonas aeruginosa [Kim 1998, Pelchat 1998, Day 1998, Desjardins 1998, Sekine 2003, Sekine 1999, Madore 1999, Nunez 2004, Norcum 1999, Sekine 2001, Santoro 2003, Pelchat 1999, Rinehart 2004, Bernier 2005, Simader 2006a, Balg 2007, Luque 2006, Simader 2006b, Levican 2007, Gustilo 2007, Sekine 2006, Katz 2010, Mailu 2013, Grant 2013, O'Donoghue 2011]
- Glutamyl-tRNA synthetase; further papers [Chongdar 2014, Chongdar 2015, Hu 2015, Blais 2015]
- glutamyl-tRNAsynthetase; Saccharomyces cerevisiae [Hadd 2014]
- GtS; Streptococcus pneumoniae [Mizrachi Nebenzahl 2007]
- LOC_Os10g22380; Oryza sativa Japonica Group [Yang 2018]
- P85; Methanocaldococcus jannaschii [Santoro 2003]
- surface-exposed glutamyl tRNA synthetase; Streptococcus pneumoniae [Mizrachi Nebenzahl 2007]
- TM1351; Thermotoga maritima [Ito 2010]
- tRNA modifying enzyme; Escherichia coli [Blaise 2004]
- YadB; Escherichia coli [Blaise 2004, Dubois 2004]

References:
[Lin 1992] Lin, S.X.; Brisson, A.; Liu, J.; Roy, P.H.; Lapointe, J. Higher specific activity of the Escherichia coli glutamyl-tRNA synthetase purified to homogeneity by a six-hour procedure (1992), Protein Expr. Purif., 3, 71-74.
[Raczniak 2001] Raczniak, G.; Becker, H.D.; Min, B.; Söll, D. A single amidotransferase forms asparaginyl-tRNA and glutaminyl-tRNA in Chlamydia trachomatis (2001), J. Biol. Chem., 276, 45862-45867.
[Kim 1998] Kim, S.I.; Soll, D. Major identity element of glutamine tRNAs from Bacillus subtilis and Escherichia coli in the reaction with B. subtilis glutamyl-tRNA synthetase (1998), Mol. Cells, 8, 459-465.
[Pelchat 1998] Pelchat, M.; Lacoste, L.; Yang, F.; Lapointe, J. Overproduction of the Bacillus subtilis glutamyl-tRNA synthetase in its host and its toxicity to Escherichia coli (1998), Can. J. Microbiol., 44, 378-381.
[Day 1998] Day, I.S.; Golovkin, M.; Reddy, A.S. Cloning of the cDNA for glutamyl-tRNA synthetase from Arabidopsis thaliana (1998), Biochim. Biophys. Acta, 1399, 219-224.
[Desjardins 1998] Desjardins, M.; Garneau, S.; Desgagnes, J.; Lacoste, L.; Yang, F.; Lapointe, J.; Chenevert, R. Glutamyl adenylate analogs are inhibitors of glutamyl-tRNA synthetase (1998), Bioorg. Chem., 26, 1-13.
[Sekine 2003] Sekine, S.; Nureki, O.; Dubois, D.Y.; Bernier, S.; Chenevert, R.; Lapointe, J.; Vassylyev, D.G.; Yokoyama, S. ATP binding by glutamyl-tRNA synthetase is switched to the productive mode by tRNA binding (2003), EMBO J., 22, 676-688.
[Sekine 1999] Sekine, S.I.; Nureki, O.; Tateno, M.; Yokoyama, S. The identity determinants required for the discrimination between tRNAGlu and tRNAAsp by glutamyl-tRNA synthetase from Escherichia coli (1999), Eur. J. Biochem., 261, 354-360.
[Madore 1999] Madore, E.; Florentz, C.; Giege, R.; Sekine, S.; Yokoyama, S.; Lapointe, J. Effect of modified nucleotides on Escherichia coli tRNAGlu structure and on its aminoacylation by glutamyl-tRNA synthetase. Predominant and distinct roles of the mnm5 and s2 modifications of U34 (1999), Eur. J. Biochem., 266, 1128-1135.
[Nunez 2004] Nunez, H.; Lefimil, C.; Min, B.; Soll, D.; Orellana, O. In vivo formation of glutamyl-tRNA(Gln) in Escherichia coli by heterologous glutamyl-tRNA synthetases (2004), FEBS Lett., 557, 133-135.
[Norcum 1999] Norcum, M.T.; Dignam, J.D. Immunoelectron microscopic localization of glutamyl-/prolyl-tRNA synthetase within the eukaryotic multisynthetase complex (1999), J. Biol. Chem., 274, 12205-12208.
[Sekine 2001] Sekine, S.; Nureki, O.; Shimada, A.; Vassylyev, D.G.; Yokoyama, S. Structural basis for anticodon recognition by discriminating glutamyl-tRNA synthetase (2001), Nat. Struct. Biol., 8, 203-206.
[Santoro 2003] Santoro, S.W.; Anderson, J.C.; Lakshman, V.; Schultz, P.G. An archaebacteria-derived glutamyl-tRNA synthetase and tRNA pair for unnatural amino acid mutagenesis of proteins in Escherichia coli (2003), Nucleic Acids Res., 31, 6700-6709.
[Pelchat 1999] Pelchat, M.; Lapointe, J. In vivo and in vitro processing of the Bacillus subtilis transcript coding for glutamyl-tRNA synthetase, serine acetyltransferase, and cysteinyl-tRNA synthetase (1999), RNA, 5, 281-289.
[Rinehart 2004] Rinehart, J.; Horn, E.K.; Wei, D.; Soll, D.; Schneider, A. Non-canonical eukaryotic glutaminyl- and glutamyl-tRNA synthetases form mitochondrial aminoacyl-tRNA in Trypanosoma brucei (2004), J. Biol. Chem., 279, 1161-1166.
[Bernier 2005] Bernier, S.; Dubois, D.Y.; Habegger-Polomat, C.; Gagnon, L.P.; Lapointe, J.; Chenevert, R. Glutamylsulfamoyladenosine and pyroglutamylsulfamoyladenosine are competitive inhibitors of E. coli glutamyl-tRNA synthetase (2005), J. Enzyme Inhib. Med. Chem., 20, 61-67.
[Lee 2004] Lee, J.; Hendrickson, T.L. Divergent anticodon recognition in contrasting glutamyl-tRNA synthetases (2004), J. Mol. Biol., 344, 1167-1174.
[Blaise 2004] Blaise, M.; Becker, H.D.; Keith, G.; Cambillau, C.; Lapointe, J.; Giege, R.; Kern, D. A minimalist glutamyl-tRNA synthetase dedicated to aminoacylation of the tRNAAsp QUC anticodon (2004), Nucleic Acids Res., 32, 2768-2775.
[Salazar 2003] Salazar, J.C.; Ahel, I.; Orellana, O.; Tumbula-Hansen, D.; Krieger, R.; Daniels, L.; Soll, D. Coevolution of an aminoacyl-tRNA synthetase with its tRNA substrates (2003), Proc. Natl. Acad. Sci. USA, 100, 13863-13868.
[Dubois 2004] Dubois, D.Y.; Blaise, M.; Becker, H.D.; Campanacci, V.; Keith, G.; Giege, R.; Cambillau, C.; Lapointe, J.; Kern, D. An aminoacyl-tRNA synthetase-like protein encoded by the Escherichia coli yadB gene glutamylates specifically tRNAAsp (2004), Proc. Natl. Acad. Sci. USA, 101, 7530-7535.
[Simader 2006a] Simader, H.; Hothorn, M.; Suck, D. Structures of the interacting domains from yeast glutamyl-tRNA synthetase and tRNA-aminoacylation and nuclear-export cofactor Arc1p reveal a novel function for an old fold (2006), Acta Crystallogr. Sect. D, 62, 1510-1519.
[Balg 2007] Balg, C.; Blais, S.P.; Bernier, S.; Huot, J.L.; Couture, M.; Lapointe, J.; Chenevert, R. Synthesis of beta-ketophosphonate analogs of glutamyl and glutaminyl adenylate, and selective inhibition of the corresponding bacterial aminoacyl-tRNA synthetases (2007), Bioorg. Med. Chem., 15, 295-304.
[Mizrachi Nebenzahl 2007] Mizrachi Nebenzahl, Y.; Bernstein, A.; Portnoi, M.; Shagan, M.; Rom, S.; Porgador, A.; Dagan, R. Streptococcus pneumoniae surface-exposed glutamyl tRNA synthetase, a putative adhesin, is able to induce a partially protective immune response in mice (2007), J. Infect. Dis., 196, 945-953.
[Luque 2006] Luque, I.; Andujar, A.; Jia, L.; Zabulon, G.; de Marsac, N.T.; Flores, E.; Houmard, J. Regulated expression of glutamyl-tRNA synthetase is directed by a mobile genetic element in the cyanobacterium Tolypothrix sp. PCC 7601 (2006), Mol. Microbiol., 60, 1276-1288.
[Simader 2006b] Simader, H.; Hothorn, M.; Koehler, C.; Basquin, J.; Simos, G.; Suck, D. Structural basis of yeast aminoacyl-tRNA synthetase complex formation revealed by crystal structures of two binary sub-complexes (2006), Nucleic Acids Res., 34, 3968-3979.
[Levican 2007] Levican, G.; Katz, A.; de Armas, M.; Nunez, H.; Orellana, O. Regulation of a glutamyl-tRNA synthetase by the heme status (2007), Proc. Natl. Acad. Sci. USA, 104, 3135-3140.
[Gustilo 2007] Gustilo, E.M.; Dubois, D.Y.; Lapointe, J.; Agris, P.F. E. coli glutamyl-tRNA synthetase is inhibited by anticodon stem-Loop domains and a minihelix (2007), RNA Biol., 4, 85-92.
[Sekine 2006] Sekine, S.; Shichiri, M.; Bernier, S.; Chenevert, R.; Lapointe, J.; Yokoyama, S. Structural bases of transfer RNA-dependent amino acid recognition and activation by glutamyl-tRNA synthetase (2006), Structure, 14, 1791-1799.
[Saha 2008] Saha, R.; Dasgupta, S.; Basu, G.; Roy, S. A chimeric glutamyl: glutaminyl-tRNA synthetase: implications for evolution (2008), Biochem. J., 15, 449-455.
[Jia 2008] Jia, J.; Arif, A.; Ray, P.S.; Fox, P.L. WHEP domains direct noncanonical function of glutamyl-prolyl tRNA synthetase in translational control of gene expression (2008), Mol. Cell, 29, 679-690.
[Paul 2009] Paul, S.K.; Goldar, M.M.; Yakura, M.; Oowatari, Y.; Kawamukai, M. Glutamyl tRNA synthetases and glutamic acid induce sexual differentiation of Schizosaccharomyces pombe (2009), Biosci. Biotechnol. Biochem., 73, 1339-1347.
[Paravisi 2009] Paravisi, S.; Fumagalli, G.; Riva, M.; Morandi, P.; Morosi, R.; Konarev, P.V.; Petoukhov, M.V.; Bernier, S.; Chenevert, R.; Svergun, D.I.; Curti, B.; Vanoni, M.A. Kinetic and mechanistic characterization of Mycobacterium tuberculosis glutamyl-tRNA synthetase and determination of its oligomeric structure in solution (2009), FEBS J., 276, 1398-1417.
[Chang 2009] Chang, K.M.; Hendrickson, T.L. Recognition of tRNAGln by Helicobacter pylori GluRS2 - a tRNAGln-specific glutamyl-tRNA synthetase (2009), Nucleic Acids Res., 37, 6942-6949.
[Ito 2010] Ito, T.; Kiyasu, N.; Matsunaga, R.; Takahashi, S.; Yokoyama, S. Structure of nondiscriminating glutamyl-tRNA synthetase from Thermotoga maritima (2010), Acta Crystallogr. Sect. D, 66, 813-820.
[Katz 2010] Katz, A.; Banerjee, R.; de Armas, M.; Ibba, M.; Orellana, O. Redox status affects the catalytic activity of glutamyl-tRNA synthetase (2010), Biochem. Biophys. Res. Commun., 398, 51-55.
[Pedroni 2012] Pedroni, M.J.; Luu, T.N.; Lau, A.O. Babesia bovis: a bipartite signal directs the glutamyl-tRNA synthetase to the apicoplast (2012), Exp. Parasitol., 131, 261-266.
[Mailu 2013] Mailu, B.M.; Ramasamay, G.; Mudeppa, D.G.; Li, L.; Lindner, S.E.; Peterson, M.J.; DeRocher, A.E.; Kappe, S.H.; Rathod, P.K.; Gardner, M.J. A nondiscriminating glutamyl-tRNA synthetase in the Plasmodium apicoplast: the first enzyme in an indirect aminoacylation pathway (2013), J. Biol. Chem., 288, 32539-32552.
[Grant 2013] Grant, T.D.; Luft, J.R.; Wolfley, J.R.; Snell, M.E.; Tsuruta, H.; Corretore, S.; Quartley, E.; Phizicky, E.M.; Grayhack, E.J.; Snell, E.H. The structure of yeast glutaminyl-tRNA synthetase and modeling of its interaction with tRNA (2013), J. Mol. Biol., 425, 2480-2493.
[O'Donoghue 2011] O'Donoghue, P.; Sheppard, K.; Nureki, O.; Soell, D. Rational design of an evolutionary precursor of glutaminyl-tRNA synthetase (2011), Proc. Natl. Acad. Sci. USA, 108, 20485-20490.
[Chongdar 2014] Chongdar, N.; Dasgupta, S.; Datta, A.B.; Basu, G. Preliminary X-ray crystallographic analysis of an engineered glutamyl-tRNA synthetase from Escherichia coli (2014), Acta Crystallogr. Sect. F, 70, 922-927 .
[Chongdar 2015] Chongdar, N.; Dasgupta, S.; Datta, A.B.; Basu, G. Dispensability of zinc and the putative zinc-binding domain in bacterial glutamyl-tRNA synthetase (2015), Biosci. Rep., 35, e00184 .
[Young 2016] Young, S.K.; Baird, T.D.; Wek, R.C. Translation regulation of the glutamyl-prolyl-tRNA synthetase gene EPRS through bypass of upstream open reading frames with noncanonical initiation codons (2016), J. Biol. Chem., 291, 10824-10835 .
[Hu 2015] Hu, Y.; Guerrero, E.; Keniry, M.; Manrrique, J.; Bullard, J.M. Identification of chemical compounds that inhibit the function of glutamyl-tRNA synthetase from Pseudomonas aeruginosa (2015), J. Biomol. Screen., 20, 1160-1170 .
[Hadd 2014] Hadd, A.; Perona, J.J. Coevolution of specificity determinants in eukaryotic glutamyl- and glutaminyl-tRNA synthetases (2014), J. Mol. Biol., 426, 3619-3633 .
[Lee 2016] Lee, E.Y.; Lee, H.C.; Kim, H.K.; Jang, S.Y.; Park, S.J.; Kim, Y.H.; Kim, J.H.; Hwang, J.; Kim, J.H.; Kim, T.H.; Arif, A.; Kim, S.Y.; Choi, Y.K.; Lee, C.; Lee, C.H.; Jung, J.U.; Fox, P.L.; Kim, S.; Lee, J.S.; Kim, M.H. Infection-specific phosphorylation of glutamyl-prolyl tRNA synthetase induces antiviral immunity (2016), Nat. Immunol., 17, 1252-1262 .
[Blais 2015] Blais, S.P.; Kornblatt, J.A.; Barbeau, X.; Bonnaure, G.; Laguee, P.; Chenevert, R.; Lapointe, J. tRNAGlu increases the affinity of glutamyl-tRNA synthetase for its inhibitor glutamyl-sulfamoyl-adenosine, an analogue of the aminoacylation reaction intermediate glutamyl-AMP mechanistic and evolutionary implications (2015), PLoS ONE, 10, e0121043 .
[Yang 2018] Yang, X.; Li, G.; Tian, Y.; Song, Y.; Liang, W.; Zhang, D. A rice glutamyl-tRNA synthetase modulates early anther cell division and patterning (2018), Plant Physiol., 177, 728-744.